Reaction: NADP+ + 5,6-Dihydrouracil <-> H+ + Uracil + NADPH (SABIO-RK)

Rattus norvegicus: dihydropyrimidine dehydrogenase (NADP+) (EC 1.3.1.2).
  H+ + NADPH + Uracil => NADP+ + 5,6-Dihydrouracil; rate law Michaelis-Menten; recombinant; pH 7.4, 37 °C; concentration(Uracil) 0 to 0.0001333 M, Km(Uracil) 0.000118 M, Vmax 9e-08 mol s^-1 g^-1, concentration(NADPH) 0.0001667 M
  Uracil + NADPH + H+ => NADP+ + 5,6-Dihydrouracil; rate law Michaelis-Menten; recombinant; pH 7.4, 37 °C; Km(NADPH) 6.5e-05 M, Vmax 9e-08 mol s^-1 g^-1, concentration(NADPH) 0 to 0.0001667 M, concentration(Uracil) 0.0001333 M
Rattus norvegicus: dihydropyrimidine dehydrogenase (NADP+) (EC 1.3.1.2), Dpyd (O89000). Source: Purification and properties of dihydrothymine dehydrogenase from rat liver (PMID 7451435).
  NADPH + H+ + Uracil => NADP+ + 5,6-Dihydrouracil; tissue liver; cofactor FAD, Fe2+; rate law Michaelis-Menten; pH 7.4, 37 °C; Vmax 4.75e-05 M, Km(Uracil) 1.8e-06 M, concentration(NADPH) 0.00024 M
  NADP+ + 5,6-Dihydrouracil => Uracil + H+ + NADPH; tissue liver; cofactor FAD, Fe2+; rate law Michaelis-Menten; pH 7.4, 37 °C; Km(5,6-Dihydrouracil) 0.000193 M, Vmax 6.667e-06 katal g^-1, concentration(NADP+) 0.0005 M
  H+ + NADPH + Uracil => NADP+ + 5,6-Dihydrouracil; tissue liver; cofactor Fe2+, FAD; rate law Michaelis-Menten; pH 7.4, 37 °C; concentration(NADPH) 0.00024 M, Vmax 4.06e-05 M, Km(NADPH) 1.1e-05 M
  5,6-Dihydrouracil + NADP+ => Uracil + NADPH + H+; tissue liver; cofactor FAD, Fe2+; rate law Michaelis-Menten; pH 7.4, 37 °C; Km(NADP+) 2.9e-06 M, concentration(NADP+) 0.0005 M, Vmax 6.667e-06 katal g^-1